Schematic representation of Slit-Robo signaling pathway in gastric tumorigenesisᅟ
The emerging role of Slit-Robo pathway in gastric and other gastro intestinal cancers. Tingting Huang, et al. BMC Cancer. 2015;15:950. PMC4682238, F1

The schematic representation of Slit-Robo signaling pathway in gastric tumorigenesisᅟ

Automatic matches of the figure's words to Homo sapiens gene names (unchecked): SLIT2, ROBO1, SRGAP1, CTNNB1, MTOR, CCND1, DKK1
